Organism: Bacillus subtilis subsp. subtilis str. 168
Source: Abasy Atlas

Activated targets (2):
- dfrA (BSU21810), dihydrofolate reductase: weak evidence
- thyA2 (BSU21820), thymidylate synthase B: weak evidence

Repressed targets (4):
- gapB (BSU29020), glyceraldehyde-3-phosphate dehydrogenase 2: weak evidence
- ykzW (BSU14629), hypothetical protein: weak evidence
- pckA (BSU30560), phosphoenolpyruvate carboxykinase: weak evidence
- speH (BSU29010), S-adenosylmethionine decarboxylase: weak evidence

Regulon: ccpN regulon
Regulator gene: BSU25250, negative regulator of gluconeogenesis
